SMARCA2
Type: protein
Organism: Homo sapiens
Identifier: P51531
Protein name: SWI/SNF-related matrix-associated actin-dependent regulator of chromatin subfamily A member 2

Targets:
SMARCA2 up-regulates SMARCC1 by binding. PMID 10078207
SMARCA2 up-regulates SMARCC2 by binding. PMID 10078207
SMARCA2 is a component of Brain-specific SWI/SNF SMARCA2 variant (complex). PMID 11790558
SMARCA2 is a component of CERF (complex). PMID 15640247
SMARCA2 is a component of GBAF (complex). PMID 30397315
SMARCA2 is a component of Muscle cell-specific SWI/SNF ARID1A variant (complex). PMID 11073988
SMARCA2 is a component of Muscle cell-specific SWI/SNF ARID1B variant (complex). PMID 11073988
SMARCA2 is a component of Neural progenitor-specific SWI/SNF (complex). PMID 25195934
SMARCA2 is a component of SWI/SNF ACTL6A-ARID1A-SMARCA2 variant (complex). PMID 30397315